Candidate Homo sapiens genes, from OCR of the figure and alias matching: AIMP2, CYBB, DYNC1H1, CHP1, PHB2, OLR1, CRK, MAPK14, MAPK1, GRAP2, AHSA1, POLDIP2, MAPK11, MAPK12, MAPK13, MAPK3, MAPK8, MAPK9, MAPK10, HIF1A

Caption: Schematic diagram of the main results and the proposed signaling pathway implicated in the development of right ventricle hypertrophy (RVH) induced by long-term intermittent hypobaric hypoxia; LOX-1: lectin-like oxidized low-density lipoprotein receptor-1; Nox2: nicotinamide adenine dinucleotide phosphate oxidase-2; p22: p22phox subunit of NADPH-oxidases; MDA: malondialdehyde; HIF-1α: hypoxia-inducible factor-1α, and p38α: mitogen-activated protein kinase p38α.
Paper: Nox2 Upregulation and p38α MAPK Activation in Right Ventricular Hypertrophy of Rats Exposed to Long-Term Chronic Intermittent Hypobaric Hypoxia. Eduardo Pena, et al. Int J Mol Sci. 2020 Nov;21(22):8576. PMC7698046, F5
Pathway figure: Nox2 Upregulation and p38A MAPK Activation in Right Ventricular Hypertrophy of Rats Exposed to Long-Term Chronic Intermittent Hypobaric Hypoxia
